Pathway: CTP biosynthesis via de novo pathway
Organism: Nitrobacter hamburgensis (strain DSM 10229 / NCIMB 13809 / X14)

Class: Pyrimidine metabolism

Sub-pathway: UDP from UMP (UMPK route)
Step 1 of 1: Uridylate kinase, gene pyrH (Nham_1696), UniProt Q1QMN5, EC 2.7.4.22
  UMP + ATP = UDP + ADP [RHEA:24400]
  Regulation: Inhibited by UTP.
  Location: Cytoplasm
  Evidence for the pathway: by sequence model

Sub-pathway: CTP from UDP
Step 2 of 2: CTP synthase, gene pyrG (Nham_1738), UniProt Q1QMJ4, EC 6.3.4.2
  UTP + L-glutamine + ATP + H2O = CTP + L-glutamate + ADP + phosphate + 2 H(+) [RHEA:26426]
  L-glutamine + H2O = L-glutamate + NH4(+) [RHEA:15889]
  UTP + NH4(+) + ATP = CTP + ADP + phosphate + 2 H(+) [RHEA:16597]
  Regulation: Allosterically activated by GTP, when glutamine is the substrate; GTP has no effect on the reaction when ammonia is the substrate. The allosteric effector GTP functions by stabilizing the protein conformation that binds the tetrahedral intermediate(s) formed during glutamine hydrolysis. Inhibited by the product CTP, via allosteric rather than competitive inhibition.
  Function: Catalyzes the ATP-dependent amination of UTP to CTP with either L-glutamine or ammonia as the source of nitrogen. Regulates intracellular CTP levels through interactions with the four ribonucleotide triphosphates.
  Evidence for the pathway: by sequence model
